Pathway figure: Proposed biosynthetic pathway for UDP-d-ManNAc3NAcA in M
Paper: Evidence that Biosynthesis of the Second and Third Sugars of the Archaellin Tetrasaccharide in the Archaeon Methanococcus maripaludis Occurs by the Same Pathway Used by Pseudomonas aeruginosa To Make a Di-N-Acetylated Sugar. Sarah Siu, et al. J Bacteriol. 2015 May;197(9):1668-1680. PMC4403654, F9

Caption: Proposed biosynthetic pathway for UDP-d-ManNAc3NAcA in M. maripaludis, based on the WbpABEDI pathway determined for P. aeruginosa. P. aeruginosa proteins are shown in parentheses for each step. Additional steps required for generation of the final M. maripaludis sugars are indicated, as well.
